ROS and glutathione metabolism
Mus musculus, MitoCarta3.0 (Rath et al. 2021, PMID:33174596)

Parent terms: is a Detoxification

Members (23):
- Prxl2a (peroxiredoxin like 2A): (membrane)
- Prdx3 (peroxiredoxin 3): (matrix)
- Msra (methionine sulfoxide reductase A): (matrix)
- Sod1 (superoxide dismutase 1, soluble): (intermembrane space)
- Nit1 (nitrilase 1): (matrix)
- Txnrd2 (thioredoxin reductase 2): (matrix)
- Prdx5 (peroxiredoxin 5): (matrix)
- Aifm2 (apoptosis-inducing factor, mitochondrion-associated 2): (membrane)
- Mgst1 (microsomal glutathione S-transferase 1): (membrane)
- Cat (catalase): (intermembrane space)
- Hagh (hydroxyacyl glutathione hydrolase): (matrix)
- Oxr1 (oxidation resistance 1): (outer membrane)
- Sod2 (superoxide dismutase 2, mitochondrial): (matrix)
- Msrb2 (methionine sulfoxide reductase B2): (matrix)
- Gpx1 (glutathione peroxidase 1): (matrix)
- Gpx4 (glutathione peroxidase 4): (inner membrane)
- Aldh3a2 (aldehyde dehydrogenase family 3, subfamily A2): (membrane)
- Gsr (glutathione reductase): (matrix)
- Prdx4 (peroxiredoxin 4): (intermembrane space)
- Aldh9a1 (aldehyde dehydrogenase 9, subfamily A1): (matrix)
- Txn2 (thioredoxin 2): (matrix)
- Aldh7a1 (aldehyde dehydrogenase family 7, member A1): (matrix)
- Glrx2 (glutaredoxin 2): (matrix)

Members (4):
- Msrb3 (methionine sulfoxide reductase B3)
- Prdx2 (peroxiredoxin 2)
- Prdx6 (peroxiredoxin 6)
- Txnrd1 (thioredoxin reductase 1)
